Reaction: diphosphate + AMP + RNA = an [RNA]-3'-hydroxyl + ATP + 5'-phospho-ribonucleotide-[tRNAHis]
Not balanced or not checked.

The same reaction in each source database:
- MetaCyc: an [RNA]-3'-hydroxyl + a 5'-phospho-ribonucleoside-[RNA] + ATP => a ribonucleic acid + AMP + diphosphate

Names: RNA ligase (ATP)
EC numbers: 6.5.1.3 (RNA ligase (ATP))
Source identifiers: MetaCyc RNA-LIGASE-ATP-RXN
MetaNetX MNXR116261
